Proposed working model
Epidermal growth factor receptor expression and signaling are essential in glutamine's cytoprotective mechanism in heat-stressed intestinal epithelial-6 cells. Stefanie Niederlechner, et al. Am J Physiol Gastrointest Liver Physiol. 2013 Mar 1;304(5):G543-G552. PMC3602678, F7

Proposed working model. GLN is protective in the intestine by preventing EGFR degradation after HS injury, as well as by activating the protective EGFR signaling pathway. GLN phosphorylates ERK1/2 and inactivates p38MAPK via EGFR tyrosine kinase signaling to prevent apoptosis. However, GLN is protective by activating the PI3-K pathway independently from EGFR signaling.

Candidate Homo sapiens genes, from OCR of the figure and alias matching: EGFR, MAPK1, GTF2H2, IFI44, WDR77, H3P33, CD28
